slc7a6os (ZFIN:ZDB-GENE-041114-32)
GO-CAM causal activity model. Organism: Danio rerio.

Annotated activities:
- slc7a6os acts causally upstream of or within midbrain-hindbrain boundary structural organization [PMID 25803583]
- slc7a6os acts causally upstream of or within somite development [PMID 25803583]
- slc7a6os has no recorded molecular function [GO_REF:0000015]
- slc7a6os acts causally upstream of or within central nervous system development [PMID 25803583]